Pathway: betaine biosynthesis via choline pathway
Organism: Acinetobacter baumannii (strain AB0057)

Class: Amine and polyamine biosynthesis

Sub-pathway: betaine aldehyde from choline (cytochrome c reductase route)
Step 1 of 1: Oxygen-dependent choline dehydrogenase, gene betA (AB57_1002), UniProt B7I895, EC 1.1.99.1, 1.2.1.8
  choline + A = betaine aldehyde + AH2 [RHEA:17433]
  betaine aldehyde + NAD(+) + H2O = glycine betaine + NADH + 2 H(+) [RHEA:15305]
  Cofactors: FAD
  Function: Involved in the biosynthesis of the osmoprotectant glycine betaine. Catalyzes the oxidation of choline to betaine aldehyde and betaine aldehyde to glycine betaine at the same rate.
  Evidence for the pathway: by sequence model

Sub-pathway: betaine from betaine aldehyde
Step 1 of 1: Betaine aldehyde dehydrogenase, gene betB (AB57_1003), UniProt B7I896, EC 1.2.1.8
  betaine aldehyde + NAD(+) + H2O => glycine betaine + NADH + 2 H(+) [RHEA:15305]
  Cofactors: K(+)
  Evidence for the pathway: by sequence model
